GTPBP1: innate immunity interactions
Curated in InnateDB. Organism: Homo sapiens.

- APP physically associates with GTPBP1 (physical association). protein array, PMID 21832049